Saa1 (MGI:MGI:98221)
Organism: Mus musculus
Type: Gene Ontology causal activity model

Annotated activities:
- Saa1 acts causally upstream of or within cholesterol metabolic process [direct assay: PMID 9300780]
- Saa1 acts causally upstream of or within response to bacterium [expression pattern: PMID 23012479]
- Saa1 has protein binding; input Lama1 [physical interaction: PMID 8995276]
Other statements:
- Saa1 (located in extracellular region) [direct assay: PMID 9300780]